A KEGG ortholog group

## Pathways
  Plant-pathogen interaction (map04626)

This ortholog is disease resistance protein RPS2.
KEGG ortholog K13459
Symbol: RPS2

## Genes in model organisms
  Arabidopsis thaliana (thale cress): RPS2
  Oryza sativa japonica (Japanese rice): 136351175, 4325862, 4336120

## References
  Bent AF et al. RPS2 of Arabidopsis thaliana: a leucine-rich repeat class of plant disease resistance genes. Science 265:1856-60 (1994) PMID:8091210
